MNXR130881: deoxyadenosine kinase

Reaction: GDP (MNXM1103285) + H(+) (MNXM1) + dAMP (MNXM432) = GTP (MNXM1103553) + 2'-deoxyadenosine (MNXM625)
Mass and charge balanced.
Compounds:
- GDP (MNXM1103285; chebi:58189), C10H12N5O11P2, charge -3, SMILES NC1=NC2=C(N=CN2[C@@H]2O[C@H](COP(=O)([O-])OP(=O)([O-])[O-])[C@@H](O)[C@H]2O)C(=O)N1
- H(+) (MNXM1; mnx:PROTON), H, charge 1, SMILES [H+]
- dAMP (MNXM432; chebi:58245), C10H12N5O6P, charge -2, SMILES NC1=NC=NC2=C1N=CN2[C@H]1C[C@H](O)[C@@H](COP(=O)([O-])[O-])O1
- GTP (MNXM1103553; chebi:37565), C10H12N5O14P3, charge -4, SMILES NC1=NC2=C(N=CN2[C@@H]2O[C@H](COP(=O)([O-])OP(=O)([O-])OP(=O)([O-])[O-])[C@@H](O)[C@H]2O)C(=O)N1
- 2'-deoxyadenosine (MNXM625; chebi:17256), C10H13N5O3, charge 0, SMILES NC1=NC=NC2=C1N=CN2[C@H]1C[C@H](O)[C@@H](CO)O1
EC numbers: 2.7.1.76 (deoxyadenosine kinase)

The same reaction in each source database:
- SABIO-RK 11883: GTP + Deoxyadenosine = dAMP + GDP
